Heatmap visualization of different genes in MAPK signaling pathway
Comparative transcriptomics reveals key regulatory networks underlying cold stress adaptation in oil palm (Elaeis guineensis). Qiufei Wu, et al. Front Plant Sci. 2025 Nov 26;16(NA). PMC12689569, F13

Heatmap visualization of different genes in MAPK signaling pathway. Red and green hues denote up- and downregulated DEGs, respectively, based on FPKM values
